MNXR204058: reaction in the MetaNetX namespace

Reaction: 6-hydroxy-fluvastatin-glucuronide (MNXM1581265) [side 1] = 6-hydroxy-fluvastatin-glucuronide (MNXM1581265) [side 2]
Mass and charge balanced. Transport between compartments.
Compounds:
- 6-hydroxy-fluvastatin-glucuronide (MNXM1581265; vmhM:6ohfvsglu), C30H32FNNaO11, charge -1, SMILES CC(C)N1C(C=CC(O)CC(O)CC(=O)[O-])=C(C2=CC=C(F)C=C2)C2=C1C=CC=C2OC1OC(C(=O)[O-])C(O)C(O)C1O.[Na+]

The same reaction in each source database:
- VMH 6OHFVSGLUitr: 6-hydroxy-fluvastatin-glucuronide [cytosol] => 6-hydroxy-fluvastatin-glucuronide [endoplasmic reticulum]
- VMH 6OHFVSGLUt: 6-hydroxy-fluvastatin-glucuronide [extracellular] => 6-hydroxy-fluvastatin-glucuronide [cytosol]
- VMH 6OHFVSGLUtev: 6-hydroxy-fluvastatin-glucuronide [cytosol] => 6-hydroxy-fluvastatin-glucuronide [extracellular]
- VMH 6OHFVSGLUtex: 6-hydroxy-fluvastatin-glucuronide [extracellular] => 6-hydroxy-fluvastatin-glucuronide [periplasm]
